# Inner membrane transport protein YdhP (ydhP, b1657, UniProt P77389)

Organism: Escherichia coli K-12 MG1655
General function: transmembrane transport

## Gene Ontology
Function: integral component of membrane; plasma membrane; transmembrane transport